Ligand: FLRT2
Organism: Homo sapiens
Protein name: Leucine-rich repeat transmembrane protein FLRT2

Receptors in cell-cell communication lists:
- ADGRL3 (Adhesion G protein-coupled receptor L3): listed by CellChatDB v2, CellPhoneDB v5, ConnectomeDB2025, ICELLNET v2, NicheNet v1, OmniPath ligrecextra; ADGRL signalling; cell-cell contact; Signaling by Fibronectin; ligand-receptor; Adhesion GPCR; predicted; PMID 25728924, 34022279, 27091502, 35907405, 29100073, 31354411, 22405201, 30477585
- ADGRL1 (Adhesion G protein-coupled receptor L1): listed by CellChatDB v2, CellPhoneDB v5, ConnectomeDB2025, ICELLNET v2, OmniPath ligrecextra; ADGRL signalling; cell-cell contact; Signaling by Fibronectin; ligand-receptor; Adhesion GPCR; inferred from the human pair; PMID 25728924, 34022279, 27091502, 35907405, 29100073, 31354411, 22405201
- UNC5A (Netrin receptor UNC5A): listed by CellChatDB v2, Cellinker (via LIANA), ConnectomeDB2025, NicheNet v2; UNC5 signalling; cell-cell contact; inferred from the human pair; PMID 27091502, 26633812
- UNC5B (Netrin receptor UNC5B): listed by CellChatDB v2, Cellinker (via LIANA), ConnectomeDB2025, NicheNet v2; UNC5 signalling; cell-cell contact; inferred from the human pair; PMID 27091502, 21673655, 26633812, 28576770
- UNC5D (Netrin receptor UNC5D): listed by CellChatDB v2, Cellinker (via LIANA), ConnectomeDB2025, NicheNet v2; UNC5 signalling; cell-cell contact; inferred from the human pair; PMID 27091502, 21673655, 26633812
- UNC5C (Netrin receptor UNC5C): listed by CellChatDB v2, ConnectomeDB2025, NicheNet v2; UNC5 signalling; cell-cell contact; inferred from the human pair; PMID 27091502, 26633812
- ADGRL2 (Adhesion G protein-coupled receptor L2): listed by CellChatDB v2, ConnectomeDB2025; ADGRL signalling; cell-cell contact; PMID 25728924, 34022279, 27091502, 35907405, 34581723
- FLRT2 (Leucine-rich repeat transmembrane protein FLRT2): listed by CellChatDB v2, ConnectomeDB2025; FLRT signalling; cell-cell contact; inferred from the human pair; PMID 27091502, 16440004
- FGFR1 (Fibroblast growth factor receptor 1): listed by NicheNet v1; predicted
- FLT4 (Vascular endothelial growth factor receptor 3): listed by NicheNet v2
- ITGB4 (Integrin beta-4): listed by ConnectomeDB2025; PMID 38587072